Lipoprotein-signal-peptide (cpd36466) in ModelSEED biochemistry

Synonyms: a lipoprotein signal peptide

MetaCyc Lipoprotein-signal-peptide

Formed in:
- H2O + a [prolipoprotein]-S-1,2-diacyl-sn-glyceryl-L-cysteine <=> Diacylglycerol-Prolipoproteins + Lipoprotein-signal-peptide (rxn47893, EC 3.4.23.36)
Consumed in:
- H2O + Lipoprotein-signal-peptide <=> 2 Peptides-holder (rxn41404, EC 3.4.21.-)